RASGRP3: pathway-derived functional interactions
Reactome functional interaction network. Organism: Homo sapiens.

- RASGRP3 acts on [catalysis] HRAS, KRAS, NRAS.